2-deoxy-D-ribose 1-phosphate degradation in Mycobacterium bovis (strain ATCC BAA-935 / AF2122/97)

Class: Carbohydrate degradation

Sub-pathway: D-glyceraldehyde 3-phosphate and acetaldehyde from 2-deoxy-alpha-D-ribose 1-phosphate
Step 2 of 2: Deoxyribose-phosphate aldolase, gene deoC (BQ2027_MB0488), UniProt P63930, EC 4.1.2.4
  2-deoxy-D-ribose 5-phosphate = D-glyceraldehyde 3-phosphate + acetaldehyde [RHEA:12821]
  Location: Cytoplasm
  Function: Catalyzes a reversible aldol reaction between acetaldehyde and D-glyceraldehyde 3-phosphate to generate 2-deoxy-D-ribose 5-phosphate.
  Evidence for the pathway: by sequence model
